Candidate Homo sapiens genes, from OCR of the figure and alias matching: CTNNB1, EDN1, EDNRB, MITF, TYRP1

Caption: Diagram of melanogenesis signaling. Melanin production is regulated by various intracellular signalling pathways, such as the cAMP/PKA signalling pathway, the MAPK signalling pathway, and the Wnt signalling pathway, through which signals are transmitted to melanocyte inducing transcription factor (MITF), thereby regulating the gene expression of tyrosinase (TYR), tyrosinase-related protein-1 (TYRP1) and tyrosinase-related protein-2 (TYRP2), and affecting melanin formation. Data from Feixuan et al [110]. Created with BioGDP.com [111]. cAMP, cyclic AMP; PKA, protein kinase A
Paper: Regulatory mechanisms of nutritional factors on melanin deposition in Taihe Silky Fowls: review. Langlang Fu, et al. Anim Biosci. 2026 Jun;39(6). PMC13243921, F1
Pathway figure: Diagram of melanogenesis signaling
